IKBKB,IKBKG,CHUK Complex

Organism: Homo sapiens

Subunits:
Inhibitor of nuclear factor kappa-B kinase subunit beta (IKBKB, UniProt O14920), EC 2.7.11.10. Acts as part of the IKK complex in the conventional pathway of NF-kappa-B activation and phosphorylates inhibitors of NF-kappa-B thus leading to the dissociation of the inhibitor/NF- kappa-B complex and ultimately the degradation of the inhibitor. Also phosphorylates NCOA3
NF-kappa-B essential modulator (IKBKG, UniProt Q9Y6K9). Regulatory subunit of the IKK core complex which phosphorylates inhibitors of NF-kappa-B thus leading to the dissociation of the inhibitor/NF-kappa-B complex and ultimately the degradation of the inhibitor. Its binding to scaffolding polyubiquitin seems to play a role in IKK activation by multiple signaling receptor pathways. However, the specific type of polyubiquitin recognized upon cell stimulation (either 'Lys-63'-linked or linear polyubiquitin) and its functional importance is reported conflictingly. Also considered to be a mediator for TAX activation of NF-kappa-B. Could be implicated in NF-kappa-B-mediated protection from cytokine toxicity. Essential for viral activation of IRF3. Involved in TLR3- and IFIH1-mediated antiviral innate response; this function requires 'Lys-27'-linked polyubiquitination.
Inhibitor of nuclear factor kappa-B kinase subunit alpha (CHUK, UniProt O15111), EC 2.7.11.10. Acts as part of the IKK complex in the conventional pathway of NF-kappa-B activation and phosphorylates inhibitors of NF-kappa-B thus leading to the dissociation of the inhibitor/NF- kappa-B complex and ultimately the degradation of the inhibitor. As part of the non-canonical pathway of NF-kappa-B activation, the MAP3K14-activated CHUK/IKKA homodimer phosphorylates NFKB2/p100 associated with RelB, inducing its proteolytic processing to NFKB2/p52 and the formation of NF-kappa-B RelB-p52 complexes. Also phosphorylates NCOA3. Phosphorylates 'Ser-10' of histone H3 at NF- kappa-B-regulated promoters during inflammatory responses triggered by cytokines

Regulation:
CHUK,MAP3K14,MAP3K1 Complex activates (+) IKBKB,IKBKG,CHUK Complex
Inhibitor of nuclear factor kappa-B kinase subunit alpha activates (+) IKBKB,IKBKG,CHUK Complex
IKBKB,IKBKG,CHUK Complex activates (+) NFKB1,NFKBIA,RELA Complex with Phosphate
IKBKB,IKBKG,CHUK Complex activates (+) NFKB1, RELA Complex